# hsa-miR-6822-3p

Organism: Homo sapiens
Source: miRTarBase
Content: experimentally tested microRNA to target interactions; genes are those of the organism named

Weak evidence from HITS-CLIP, PMID 19536157 (5):
ATP5MF-PTCD1 KHNYN PTCD1 RPL34 UBL4A

Weak evidence from HITS-CLIP, PMID 21572407 (2):
- ORAI2 (ORAI calcium release-activated calcium modulator 2)
- RRP7A (ribosomal RNA processing 7 homolog A)

Weak evidence from HITS-CLIP, PMID 23313552 (6):
ANP32B HNRNPA1 NLK HNRNPA1L2 PARD6B UTP18

Weak evidence from HITS-CLIP, PMID 23824327 (11):
ZNF429, POLR3K, FBXL2, HM13, MAGEB4, FBXL16, LARP4B, TRMT10B, INMT, DNPEP, ZNF398

Weak evidence from HITS-CLIP, PMID 27418678 (5):
- CERS4 (ceramide synthase 4)
- GARIN1A (golgi associated RAB2 interactor 1A)
- OSTM1 (osteoclastogenesis associated transmembrane protein 1)
- TRPS1 (transcriptional repressor GATA binding 1)
- ZNF502 (zinc finger protein 502)

Weak evidence from PAR-CLIP, PMID 20371350 (2):
- H1-6 (H1.6 linker histone, cluster member)
- FRMD5 (FERM domain containing 5)

Weak evidence from PAR-CLIP, PMID 21572407 (2):
H2BC21, TARBP2

Weak evidence from PAR-CLIP, PMID 22012620 (3):
- MCM4 (minichromosome maintenance complex component 4)
- RIC8A (RIC8 guanine nucleotide exchange factor A)
- SLC8A1 (solute carrier family 8 member A1)

Weak evidence from PAR-CLIP, PMID 22100165 (2):
- AKAP12 (A-kinase anchoring protein 12)
- MMP15 (matrix metallopeptidase 15)

Weak evidence from PAR-CLIP, PMID 22291592 (3):
CCDC33 SLC35A1 TECPR1

Weak evidence from PAR-CLIP, PMID 23446348 (34):
H1-5, H2BC17, H2AC21, H3C7, H3C4, H2AC20, H2BC7, H2BC9, H1-2, H2AC7, H3C10, STEAP3, H2AC13, H1-4, H2AC12, H2BC3, H2BC8, H3C1, H3C13, H3C6, H2AC18, H2BC13, H3C2, H2AC14, H2AC8,
H2BC26, H2AC19, H2BC1, H2BC6, H3C12, H3C3, H3-4, GOLGA7, H2AC1

Weak evidence from PAR-CLIP, PMID 23592263 (6):
CPSF7, H3C14, H3C15, PKM, SMOX, UPK2

Weak evidence from PAR-CLIP, PMID 26701625 (4):
- REPIN1 (replication initiator 1)
- REXO1 (RNA exonuclease 1 homolog)
- PPIP5K1 (diphosphoinositol pentakisphosphate kinase 1)
- MSN (moesin)

Weak evidence from PAR-CLIP, PMID 27292025 (4):
- ATP6V0E1 (ATPase H+ transporting V0 subunit e1)
- GDE1 (glycerophosphodiester phosphodiesterase 1)
- MEAF6 (MYST/Esa1 associated factor 6)
- SELENON (selenoprotein N)
